cholest-5-en-3 beta,7 alpha-diol
organism not stated, Comparative Toxicogenomics Database, MeSH C011724

Interactions in context:
- [CYP7A1 protein results in increased oxidation of Cholesterol] which results in increased chemical synthesis of cholest-5-en-3 beta,7 alpha-diol (PMID 11514559)

Effects on cell and tissue processes:
- [2,2'-azobis(2-amidinopropane) results in increased lipoprotein oxidation] which results in increased abundance of cholest-5-en-3 beta,7 alpha-diol (PMID 9568736)
- [Copper Sulfate results in increased lipoprotein oxidation] which results in increased abundance of cholest-5-en-3 beta,7 alpha-diol (PMID 9568736)
- glabridin inhibits the reaction [[2,2'-azobis(2-amidinopropane) results in increased lipoprotein oxidation] which results in increased abundance of cholest-5-en-3 beta,7 alpha-diol] (PMID 9568736)
- glabridin inhibits the reaction [[Copper Sulfate results in increased lipoprotein oxidation] which results in increased abundance of cholest-5-en-3 beta,7 alpha-diol] (PMID 9568736)
